Pathway figure: Cyclin K-CDK12/13 complexes affect important biological processes and contribute to cancer development by phosphorylating different targets
Paper: Coming of Age: Targeting Cyclin K in Cancers. Yi Xiao, et al. Cells. 2023 Aug;12(16). PMC10453554, F1
Text mining of the figure suggests these Homo sapiens genes: CDK13, CDK12, CTD, PAK2, BRCA1

Caption: The Cyclin K-CDK12/13 complexes affect important biological processes and contribute to cancer development by phosphorylating different targets. Cyclin K-CDK12/13 phosphorylates the carboxy terminal domain (CTD) of RNA polymerase II to control transcription elongation and mRNA processing. This gives rise to the increased transcription of DNA damage repair genes and DNA replication genes, as well as multiple genes that are involved in the activation of cancer signaling. Cyclin K-CDK12/13 also phosphorylates 4E-BP1 to facilitate translation initiation. The mitotic regulators are the translation-specific targets in this process, allowing for accelerated mitotic progression. The p21-activated kinase 2 (PAK2) target is another phosphorylation target of Cyclin K-CDK12. By phosphorylating PAK2, Cyclin K-CDK12 activates the mitogen-activated protein kinase (MAPK) signaling pathway. As a result, Cyclin K-CDK12/13 promotes oncogenesis, cancer progression, and drug resistance
